Variants of bacterial two-component systems
A Radical Reimagining of Fungal Two-Component Regulatory Systems. Robert B. Bourret, et al. Trends Microbiol. ;29(10):883-893. PMC8440447, F4

A) One-component systems detect cytoplasmic stimuli. B) Two-component systems with transmembrane sensor kinases detect extracellular stimuli. C) Chemotaxis system with multiple transmembrane chemoreceptors that detect several distinct stimuli. The scaffold protein that connects multiple chemoreceptors with the kinase to integrate information is typically termed CheW. In chemotaxis kinases (typically termed CheA), an Hpt domain replaces the DHp domain of a sensor kinase. The resulting branched pathway (not shown) distributes phosphoryl groups between one kinase and multiple response regulators for excitation and adaptation.
